N(6)-(3-iodobenzyl)-5'-N-methylcarboxamidoadenosine
Homo sapiens, Comparative Toxicogenomics Database, MeSH C084956

N(6)-(3-iodobenzyl)-5'-N-methylcarboxamidoadenosine results in decreased expression of mRNA:
- BIRC3, NAIP (PMID 16088125)

Interactions in context:
- Pertussis Toxin inhibits the reaction [N(6)-(3-iodobenzyl)-5'-N-methylcarboxamidoadenosine results in increased phosphorylation of AKT1 protein] (PMID 16116186)
- Wortmannin inhibits the reaction [N(6)-(3-iodobenzyl)-5'-N-methylcarboxamidoadenosine results in increased phosphorylation of AKT1 protein] (PMID 16116186)
- BIRC3 protein results in decreased susceptibility to N(6)-(3-iodobenzyl)-5'-N-methylcarboxamidoadenosine (PMID 16088125)
- BIRC5 protein results in decreased susceptibility to N(6)-(3-iodobenzyl)-5'-N-methylcarboxamidoadenosine (PMID 16088125)
- N(6)-(3-iodobenzyl)-5'-N-methylcarboxamidoadenosine results in decreased expression of [IL12A protein binds to IL12B protein] (PMID 16116186)
- Pertussis Toxin inhibits the reaction [N(6)-(3-iodobenzyl)-5'-N-methylcarboxamidoadenosine results in decreased expression of [IL12A protein binds to IL12B protein]] (PMID 16116186)
- Wortmannin inhibits the reaction [N(6)-(3-iodobenzyl)-5'-N-methylcarboxamidoadenosine results in decreased expression of [IL12A protein binds to IL12B protein]] (PMID 16116186)
- NAIP protein results in decreased susceptibility to N(6)-(3-iodobenzyl)-5'-N-methylcarboxamidoadenosine (PMID 16088125)
